Pathway: phylloquinone biosynthesis
Organism: Synechococcus sp. (strain WH7803)

Class: Cofactor biosynthesis

Member: 1,4-dihydroxy-2-naphthoyl-CoA hydrolase, gene SynWH7803_2315, UniProt A5GP76, EC 3.1.2.28
  1,4-dihydroxy-2-naphthoyl-CoA + H2O = 1,4-dihydroxy-2-naphthoate + CoA + H(+) [RHEA:26309]
  Function: Catalyzes the hydrolysis of 1,4-dihydroxy-2-naphthoyl-CoA (DHNA-CoA) to 1,4-dihydroxy-2-naphthoate (DHNA), a reaction involved in phylloquinone (vitamin K1) biosynthesis.
  Evidence for the pathway: by sequence model
Member: 2-succinyl-5-enolpyruvyl-6-hydroxy-3-cyclohexene-1-carboxylate synthase, gene menD (SynWH7803_1021), UniProt A5GKI2, EC 2.2.1.9
  isochorismate + 2-oxoglutarate + H(+) = 5-enolpyruvoyl-6-hydroxy-2-succinyl-cyclohex-3-ene-1-carboxylate + CO2 [RHEA:25593]
  Cofactors: Mg(2+), Mn(2+), thiamine diphosphate
  Function: Catalyzes the thiamine diphosphate-dependent decarboxylation of 2-oxoglutarate and the subsequent addition of the resulting succinic semialdehyde-thiamine pyrophosphate anion to isochorismate to yield 2-succinyl-5-enolpyruvyl-6-hydroxy-3-cyclohexene-1-carboxylate (SEPHCHC).
  Evidence for the pathway: by sequence model
